A logical model

- APAF1: level 1 if active inputs are exactly {p53}; level 1 if active inputs are exactly {HSPs}; level 1 if active inputs are exactly {HSPs, p53}; level 1 if active inputs are exactly {Caspase8}; level 1 if active inputs are exactly {Caspase8, p53}; level 1 if active inputs are exactly {Caspase8, HSPs}; level 1 if active inputs are exactly {Caspase8, HSPs, p53}; level 1 if active inputs are exactly {BAX}; level 1 if active inputs are exactly {BAX, p53}; level 1 if active inputs are exactly {BAX, HSPs}; level 1 if active inputs are exactly {BAX, HSPs, p53}; level 1 if active inputs are exactly {BAX, Caspase8}; level 1 if active inputs are exactly {BAX, Caspase8, p53}; level 1 if active inputs are exactly {BAX, Caspase8, HSPs}; level 1 if active inputs are exactly {BAX, Caspase8, HSPs, p53}; level 1 if active inputs are exactly {Bak}; level 1 if active inputs are exactly {Bak, p53}; level 1 if active inputs are exactly {Bak, HSPs}; level 1 if active inputs are exactly {Bak, HSPs, p53}; level 1 if active inputs are exactly {Bak, Caspase8}; level 1 if active inputs are exactly {Bak, Caspase8, p53}; level 1 if active inputs are exactly {Bak, Caspase8, HSPs}; level 1 if active inputs are exactly {Bak, Caspase8, HSPs, p53}; level 1 if active inputs are exactly {Bak, BAX}; level 1 if active inputs are exactly {Bak, BAX, p53}; level 1 if active inputs are exactly {Bak, BAX, HSPs}; level 1 if active inputs are exactly {Bak, BAX, HSPs, p53}; level 1 if active inputs are exactly {Bak, BAX, Caspase8}; level 1 if active inputs are exactly {Bak, BAX, Caspase8, p53}; level 1 if active inputs are exactly {Bak, BAX, Caspase8, HSPs}; level 1 if active inputs are exactly {Bak, BAX, Caspase8, HSPs, p53}; otherwise 0
   inputs: AKT (inhibits), Bak (activates), BAX (activates), BCL2 (inhibits), Bcl_XL (inhibits), Caspase8 (activates), HSPs (activates), p53 (activates)
- DAXX: level 1 if active inputs are exactly {}; otherwise 0
   inputs: ATM (inhibits), ATR (inhibits), SPOP (inhibits)
- DNA_Damage: level 1 if active inputs are exactly {Carcinogen}; otherwise 0
   inputs: Carcinogen (activates), SPOP (inhibits)
- DNA_Repair: level 1 if active inputs are exactly {ATM, ATR, p14ARF}; level 1 if active inputs are exactly {ATM, ATR, BRCA2}; level 1 if active inputs are exactly {ATM, ATR, BRCA2, p14ARF}; level 1 if active inputs are exactly {ATM, ATR, BRCA1}; level 1 if active inputs are exactly {ATM, ATR, BRCA1, p14ARF}; level 1 if active inputs are exactly {ATM, ATR, BRCA1, BRCA2}; level 1 if active inputs are exactly {ATM, ATR, BRCA1, BRCA2, p14ARF}; otherwise 0
   inputs: ATM (activates), ATR (activates), BRCA1 (activates), BRCA2 (activates), p14ARF (activates)
- Dsh: level 1 if active inputs are exactly {WNT}; otherwise 0
   inputs: WNT (activates)
- E2F1: level 1 if active inputs are exactly {AR}; otherwise 0
   inputs: AR (activates), MXI1 (inhibits), RB1 (inhibits)
- E_cadherin: level 1 if active inputs are exactly {AR_ERG}; level 1 if active inputs are exactly {beta_catenin}; level 1 if active inputs are exactly {beta_catenin, AR_ERG}; otherwise 0
   inputs: beta_catenin (activates), ERG (inhibits), NF_kB (inhibits), Slug (inhibits), Snail (inhibits), AR_ERG (activates)
- eEF2: level 1 if active inputs are exactly {}; otherwise 0
   inputs: eEF2K (inhibits)
- eEF2K: level 1 if active inputs are exactly {p90RSK}; level 1 if active inputs are exactly {p70S6kab}; level 1 if active inputs are exactly {p70S6kab, p90RSK}; otherwise 0
   inputs: p70S6kab (activates), p90RSK (activates)
- EMT: level 1 if active inputs are exactly {CDH2}; otherwise 0
   inputs: CDH2 (activates), E_cadherin (inhibits), FOXA1 (inhibits)
- EP300: level 1 if active inputs are exactly {AKT}; otherwise 0
   inputs: AKT (activates)
- ERG: level 1 if active inputs are exactly {ERK}; otherwise 0
   inputs: ERK (activates)
- ERK: level 1 if active inputs are exactly {RAF}; level 1 if active inputs are exactly {MEK1_2}; level 1 if active inputs are exactly {MEK1_2, RAF}; otherwise 0
   inputs: MEK1_2 (activates), RAF (activates)
- ETS1: level 1 if active inputs are exactly {RTK}; level 1 if active inputs are exactly {ERK}; level 1 if active inputs are exactly {ERK, RTK}; otherwise 0
   inputs: ERK (activates), p53 (inhibits), RTK (activates)
- ETV1: level 1 if active inputs are exactly {MEK1_2}; level 1 if active inputs are exactly {ETS1}; level 1 if active inputs are exactly {ETS1, MEK1_2}; otherwise 0
   inputs: ETS1 (activates), MEK1_2 (activates)
- EZH2: level 1 if active inputs are exactly {AKT, E2F1, AR_ERG}; level 1 if active inputs are exactly {AKT, E2F1, ERG}; level 1 if active inputs are exactly {AKT, E2F1, ERG, AR_ERG}; otherwise 0
   inputs: AKT (activates), E2F1 (activates), ERG (activates), AR_ERG (activates)
- FADD: level 1 if active inputs are exactly {TNFalpha}; level 1 if active inputs are exactly {PTCH1}; level 1 if active inputs are exactly {PTCH1, TNFalpha}; otherwise 0
   inputs: MAP3K1_3 (inhibits), PTCH1 (activates), SHH (inhibits), TNFalpha (activates)
- FOS: level 1 if active inputs are exactly {ETS1}; level 1 if active inputs are exactly {ERK}; level 1 if active inputs are exactly {ERK, ETS1}; level 1 if active inputs are exactly {AR}; level 1 if active inputs are exactly {AR, ETS1}; level 1 if active inputs are exactly {AR, ERK}; level 1 if active inputs are exactly {AR, ERK, ETS1}; otherwise 0
   inputs: AR (activates), ERK (activates), ETS1 (activates)
- JUN: level 1 if active inputs are exactly {JNK}; level 1 if active inputs are exactly {ETS1}; level 1 if active inputs are exactly {ETS1, JNK}; level 1 if active inputs are exactly {AR}; level 1 if active inputs are exactly {AR, JNK}; level 1 if active inputs are exactly {AR, ETS1}; level 1 if active inputs are exactly {AR, ETS1, JNK}; otherwise 0
   inputs: AR (activates), ETS1 (activates), JNK (activates)
- FOXA1: level 1 if active inputs are exactly {FOXO}; otherwise 0
   inputs: FOXO (activates)
- FOXO: level 1 if active inputs are exactly {JNK}; otherwise 0
   inputs: AKT (inhibits), JNK (activates)
- EGF: level 1 if active inputs are exactly {EGF}; otherwise 0
   inputs: EGF (activates)
- EGFR: level 1 if active inputs are exactly {EGF}; level 1 if active inputs are exactly {Androgen}; level 1 if active inputs are exactly {Androgen, EGF}; otherwise 0
   inputs: Androgen (activates), EGF (activates), FRS2 (inhibits), TGFBR (inhibits)
- FGF: level 1 if active inputs are exactly {FGF}; otherwise 0
   inputs: FGF (activates)
- FGFR3: level 1 if active inputs are exactly {FGF}; otherwise 0
   inputs: FGF (activates), FRS2 (inhibits), PKC (inhibits), TGFBR (inhibits)
- FRS2: level 1 if active inputs are exactly {EGFR, FGFR3}; otherwise 0
   inputs: ERK (inhibits), EGFR (activates), FGFR3 (activates), FRS2 (inhibits), TGFBR (inhibits)
- GADD45: level 1 if active inputs are exactly {SMAD}; level 1 if active inputs are exactly {p53}; level 1 if active inputs are exactly {p53, SMAD}; otherwise 0
   inputs: p53 (activates), SMAD (activates)
- GLI: level 1 if active inputs are exactly {WNT}; level 1 if active inputs are exactly {SMO}; level 1 if active inputs are exactly {SMO, WNT}; otherwise 0
   inputs: SMO (activates), SPOP (inhibits), WNT (activates)
- GLUT1: level 1 if active inputs are exactly {MYC_MAX, Nutrients}; level 1 if active inputs are exactly {HIF1, Nutrients}; level 1 if active inputs are exactly {HIF1, MYC_MAX, Nutrients}; level 1 if active inputs are exactly {AKT, Nutrients}; level 1 if active inputs are exactly {AKT, MYC_MAX, Nutrients}; level 1 if active inputs are exactly {AKT, HIF1, Nutrients}; level 1 if active inputs are exactly {AKT, HIF1, MYC_MAX, Nutrients}; otherwise 0
   inputs: AKT (activates), HIF1 (activates), MYC_MAX (activates), Nutrients (activates)
- GSH: level 1 if active inputs are exactly {p21}; level 1 if active inputs are exactly {NF_kB}; level 1 if active inputs are exactly {NF_kB, p21}; level 1 if active inputs are exactly {MYC_MAX}; level 1 if active inputs are exactly {MYC_MAX, p21}; level 1 if active inputs are exactly {MYC_MAX, NF_kB}; level 1 if active inputs are exactly {MYC_MAX, NF_kB, p21}; otherwise 0
   inputs: MYC_MAX (activates), NF_kB (activates), p21 (activates)
- GSK3: level 1 if active inputs are exactly {MEK1_2}; otherwise 0
   inputs: AKT (inhibits), Dsh (inhibits), MEK1_2 (activates), mTORC2 (inhibits), p90RSK (inhibits)
- HIF1: level 1 if active inputs are exactly {mTORC1}; level 1 if active inputs are exactly {MYC_MAX}; level 1 if active inputs are exactly {MYC_MAX, mTORC1}; level 1 if active inputs are exactly {mTORC2}; level 1 if active inputs are exactly {mTORC2, mTORC1}; level 1 if active inputs are exactly {mTORC2, MYC_MAX}; level 1 if active inputs are exactly {mTORC2, MYC_MAX, mTORC1}; level 1 if active inputs are exactly {Hypoxia}; level 1 if active inputs are exactly {Hypoxia, mTORC1}; level 1 if active inputs are exactly {Hypoxia, MYC_MAX}; level 1 if active inputs are exactly {Hypoxia, MYC_MAX, mTORC1}; level 1 if active inputs are exactly {Hypoxia, mTORC2}; level 1 if active inputs are exactly {Hypoxia, mTORC2, mTORC1}; level 1 if active inputs are exactly {Hypoxia, mTORC2, MYC_MAX}; level 1 if active inputs are exactly {Hypoxia, mTORC2, MYC_MAX, mTORC1}; level 1 if active inputs are exactly {HSPs}; level 1 if active inputs are exactly {HSPs, mTORC1}; level 1 if active inputs are exactly {HSPs, MYC_MAX}; level 1 if active inputs are exactly {HSPs, MYC_MAX, mTORC1}; level 1 if active inputs are exactly {HSPs, mTORC2}; level 1 if active inputs are exactly {HSPs, mTORC2, mTORC1}; level 1 if active inputs are exactly {HSPs, mTORC2, MYC_MAX}; level 1 if active inputs are exactly {HSPs, mTORC2, MYC_MAX, mTORC1}; level 1 if active inputs are exactly {HSPs, Hypoxia}; level 1 if active inputs are exactly {HSPs, Hypoxia, mTORC1}; level 1 if active inputs are exactly {HSPs, Hypoxia, MYC_MAX}; level 1 if active inputs are exactly {HSPs, Hypoxia, MYC_MAX, mTORC1}; level 1 if active inputs are exactly {HSPs, Hypoxia, mTORC2}; level 1 if active inputs are exactly {HSPs, Hypoxia, mTORC2, mTORC1}; level 1 if active inputs are exactly {HSPs, Hypoxia, mTORC2, MYC_MAX}; level 1 if active inputs are exactly {HSPs, Hypoxia, mTORC2, MYC_MAX, mTORC1}; otherwise 0
   inputs: FOXO (inhibits), HSPs (activates), Hypoxia (activates), mTORC2 (activates), MYC_MAX (activates), p53 (inhibits), PHDs (inhibits), VHL (inhibits), mTORC1 (activates)
- HSPs: level 1 if active inputs are exactly {PKC}; level 1 if active inputs are exactly {FOXA1}; level 1 if active inputs are exactly {FOXA1, PKC}; level 1 if active inputs are exactly {Carcinogen}; level 1 if active inputs are exactly {Carcinogen, PKC}; level 1 if active inputs are exactly {Carcinogen, FOXA1}; level 1 if active inputs are exactly {Carcinogen, FOXA1, PKC}; otherwise 0
   inputs: AKT (inhibits), BRCA1 (inhibits), Carcinogen (activates), E2F1 (inhibits), FOXA1 (activates), PKC (activates)
- Hypoxia: level 1 if active inputs are exactly {Hypoxia}; otherwise 0
   inputs: Hypoxia (activates)
- IDH1: level 1 if active inputs are exactly {SMAD}; level 1 if active inputs are exactly {mTORC2}; level 1 if active inputs are exactly {mTORC2, SMAD}; level 1 if active inputs are exactly {FOXA1}; level 1 if active inputs are exactly {FOXA1, SMAD}; level 1 if active inputs are exactly {FOXA1, mTORC2}; level 1 if active inputs are exactly {FOXA1, mTORC2, SMAD}; otherwise 0
   inputs: FOXA1 (activates), mTORC2 (activates), SMAD (activates)
- Invasion: level 1 if active inputs are exactly {CDH2, SMAD}; level 1 if active inputs are exactly {beta_catenin}; level 1 if active inputs are exactly {beta_catenin, SMAD}; level 1 if active inputs are exactly {beta_catenin, CDH2}; level 1 if active inputs are exactly {beta_catenin, CDH2, SMAD}; otherwise 0
   inputs: beta_catenin (activates), CDH2 (activates), SMAD (activates)
- IKK: level 1 if active inputs are exactly {mTORC2, TAK1}; level 1 if active inputs are exactly {mTORC2, PKC}; level 1 if active inputs are exactly {mTORC2, PKC, TAK1}; level 1 if active inputs are exactly {ETS1, mTORC2}; level 1 if active inputs are exactly {ETS1, mTORC2, TAK1}; level 1 if active inputs are exactly {ETS1, mTORC2, PKC}; level 1 if active inputs are exactly {ETS1, mTORC2, PKC, TAK1}; level 1 if active inputs are exactly {AKT, TAK1}; level 1 if active inputs are exactly {AKT, mTORC2, TAK1}; level 1 if active inputs are exactly {AKT, PKC}; level 1 if active inputs are exactly {AKT, PKC, TAK1}; level 1 if active inputs are exactly {AKT, mTORC2, PKC}; level 1 if active inputs are exactly {AKT, mTORC2, PKC, TAK1}; level 1 if active inputs are exactly {AKT, ETS1}; level 1 if active inputs are exactly {AKT, ETS1, TAK1}; level 1 if active inputs are exactly {AKT, ETS1, PKC}; level 1 if active inputs are exactly {AKT, ETS1, PKC, TAK1}; level 1 if active inputs are exactly {AKT, ETS1, mTORC2}; level 1 if active inputs are exactly {AKT, ETS1, mTORC2, TAK1}; level 1 if active inputs are exactly {AKT, ETS1, mTORC2, PKC}; level 1 if active inputs are exactly {AKT, ETS1, mTORC2, PKC, TAK1}; otherwise 0
   inputs: AKT (activates), ETS1 (activates), mTORC2 (activates), p53 (inhibits), PHDs (inhibits), PKC (activates), TAK1 (activates)
- JNK: level 1 if active inputs are exactly {TAK1}; level 1 if active inputs are exactly {MAP3K1_3}; level 1 if active inputs are exactly {MAP3K1_3, TAK1}; level 1 if active inputs are exactly {GADD45}; level 1 if active inputs are exactly {GADD45, TAK1}; level 1 if active inputs are exactly {GADD45, MAP3K1_3}; level 1 if active inputs are exactly {GADD45, MAP3K1_3, TAK1}; level 1 if active inputs are exactly {ATM}; level 1 if active inputs are exactly {ATM, TAK1}; level 1 if active inputs are exactly {ATM, MAP3K1_3}; level 1 if active inputs are exactly {ATM, MAP3K1_3, TAK1}; level 1 if active inputs are exactly {ATM, GADD45}; level 1 if active inputs are exactly {ATM, GADD45, TAK1}; level 1 if active inputs are exactly {ATM, GADD45, MAP3K1_3}; level 1 if active inputs are exactly {ATM, GADD45, MAP3K1_3, TAK1}; otherwise 0
   inputs: ATM (activates), ERK (inhibits), GADD45 (activates), MAP3K1_3 (activates), p38 (inhibits), TAK1 (activates)
- Lactic_acid: level 1 if active inputs are exactly {LDHA}; otherwise 0
   inputs: LDHA (activates)
- LDHA: level 1 if active inputs are exactly {MYC_MAX}; level 1 if active inputs are exactly {IDH1}; level 1 if active inputs are exactly {IDH1, MYC_MAX}; level 1 if active inputs are exactly {HIF1}; level 1 if active inputs are exactly {HIF1, MYC_MAX}; level 1 if active inputs are exactly {HIF1, IDH1}; level 1 if active inputs are exactly {HIF1, IDH1, MYC_MAX}; otherwise 0
   inputs: HIF1 (activates), IDH1 (activates), MYC_MAX (activates)
- MAP3K1_3: level 1 if active inputs are exactly {RAS}; otherwise 0
   inputs: FOS (inhibits), JUN (inhibits), JNK (inhibits), p38 (inhibits), RAS (activates)
- MDM2: level 1 if active inputs are exactly {DAXX, p53}; level 1 if active inputs are exactly {AKT, DAXX}; level 1 if active inputs are exactly {AKT, DAXX, p53}; otherwise 0
   inputs: AKT (activates), ATM (inhibits), ATR (inhibits), DAXX (activates), p14ARF (inhibits), p53 (activates)
- MED12: level 1 if active inputs are exactly {}; otherwise 0
   inputs: GLI (inhibits)
- MEK1_2: level 1 if active inputs are exactly {RAF}; level 1 if active inputs are exactly {PDK1}; level 1 if active inputs are exactly {PDK1, RAF}; level 1 if active inputs are exactly {MAP3K1_3}; level 1 if active inputs are exactly {MAP3K1_3, RAF}; level 1 if active inputs are exactly {MAP3K1_3, PDK1}; level 1 if active inputs are exactly {MAP3K1_3, PDK1, RAF}; otherwise 0
   inputs: MAP3K1_3 (activates), PDK1 (activates), RAF (activates)
- Metastasis: level 1 if active inputs are exactly {Migration, AR_ERG}; otherwise 0
   inputs: Migration (activates), AR_ERG (activates)
- Migration: level 1 if active inputs are exactly {AR, EMT, Invasion}; level 1 if active inputs are exactly {AR, EMT, ETV1, Invasion}; level 1 if active inputs are exactly {AR, EMT, ERK, Invasion}; level 1 if active inputs are exactly {AR, EMT, ERK, ETV1, Invasion}; level 1 if active inputs are exactly {AKT, EMT, ETV1, Invasion}; level 1 if active inputs are exactly {AKT, EMT, ERK, Invasion}; level 1 if active inputs are exactly {AKT, EMT, ERK, ETV1, Invasion}; level 1 if active inputs are exactly {AKT, AR, EMT, Invasion}; level 1 if active inputs are exactly {AKT, AR, EMT, ETV1, Invasion}; level 1 if active inputs are exactly {AKT, AR, EMT, ERK, Invasion}; level 1 if active inputs are exactly {AKT, AR, EMT, ERK, ETV1, Invasion}; otherwise 0
   inputs: AKT (activates), AR (activates), EMT (activates), ERK (activates), ETV1 (activates), Invasion (activates)
- ZBTB17: level 1 if active inputs are exactly {AR}; otherwise 0
   inputs: AR (activates), MYC_MAX (inhibits)
- mTORC2: level 1 if active inputs are exactly {RAGS, Rheb}; level 1 if active inputs are exactly {AKT, Rheb}; level 1 if active inputs are exactly {AKT, RAGS}; level 1 if active inputs are exactly {AKT, RAGS, Rheb}; level 1 if active inputs are exactly {AKT, AMPK, RAGS, Rheb}; otherwise 0
   inputs: AKT (activates), AMPK (inhibits), RAGS (activates), Rheb (activates)
- MXI1: level 1 if active inputs are exactly {HIF1}; otherwise 0
   inputs: HIF1 (activates)

This is defaultID (GINsim logical model, repository sybila/biodivine-boolean-models). (part 2 of 16)